Pathway figure: TAM-regulated cycle of inflammation in dendritic cells
Paper: Biology of the TAM Receptors. Greg Lemke. Cold Spring Harb Perspect Biol. 2013 Nov;5(11):a009076. PMC3809585, F3
Text mining of the figure suggests these Homo sapiens genes: TLR4, TLR3, TRAF3, TRAF6, AXL, GAS6

Caption: A TAM-regulated cycle of inflammation in dendritic cells. An initial recognition phase (1, green), mediated by Toll-like receptors (e.g., TLR4 on the cell surface and TLR3 in endosomes) and other pattern recognition receptors triggers a kinase cascade that leads to the activation of transcription factors (IRF3/7, AP-1, NF-κB) that drive the production of an initial bolus of type I interferons (IFNs) and other proinflammatory cytokines. In a second response phase (2, blue), the levels of these cytokines are elevated via a feed-forward, JAK-STAT-dependent amplification loop. This same JAK-SAT pathway drives the transcription of the Axl gene. In a final resolution phase (3, red), the induced Axl protein binds to the R1 chain of the type I IFN receptor (IFNAR). The hybrid TAM-IFNAR receptor activates a Stat1 dimer that drives the transcription of the genes encoding SOCS1 and SOCS3. These proteins inhibit both TLR and cytokine receptor signaling, and thereby return the dendritic cell to baseline (; ). The features of this self-limiting cycle predict that the provision of an immune stimulus to a dendritic cell with diminished TAM signaling will always result in a hyperelevated inflammatory response. See text for details. (From ; adapted and reprinted, with permission, from the author.)
